MNXR145156: reaction in the MetaNetX namespace

Reaction: 7,8-dihydropterin-6-ylmethyl-1-(4-aminophenyl)-1-deoxy-D-ribitol 5'-phosphate (MNXM6964) + Coenzyme ferredoxin 420-2 (oxidized) (MNXM735034) = Coenzyme ferredoxin 420-2 (reduced) (MNXM89983) + 7,8-dihydropterin-6-ylmethyl-4-(B-D-ribofuranosyl) aminobenzene 5'-phosphate (MNXM91113)
Not balanced or not checked.
Compounds:
- 7,8-dihydropterin-6-ylmethyl-1-(4-aminophenyl)-1-deoxy-D-ribitol 5'-phosphate (MNXM6964; biggM:dhadrp)
- Coenzyme ferredoxin 420-2 (oxidized) (MNXM735034; biggM:f420_2)
- Coenzyme ferredoxin 420-2 (reduced) (MNXM89983; biggM:f420_2h2)
- 7,8-dihydropterin-6-ylmethyl-4-(B-D-ribofuranosyl) aminobenzene 5'-phosphate (MNXM91113; biggM:dhrfap)

The same reaction in each source database:
- BiGG H4MPTS9: Coenzyme ferredoxin 420-2 (oxidized) + 7,8-dihydropterin-6-ylmethyl-1-(4-aminophenyl)-1-deoxy-D-ribitol 5'-phosphate = Coenzyme ferredoxin 420-2 (reduced) + 7,8-dihydropterin-6-ylmethyl-4-(B-D-ribofuranosyl) aminobenzene 5'-phosphate
